nme3 (ZFIN:ZDB-GENE-000210-34)
Organism: Danio rerio
Type: Gene Ontology causal activity model

Annotated activities:
- nme3 acts causally upstream of or within positive regulation of adenylate cyclase-activating G protein-coupled receptor signaling pathway [PMID 27927712]